glyceraldehyde-3-phosphate dehydrogenase (phosphorylating)
Rhea reaction RHEA:10300 (part 2 of 2)

- Methanobacterium formicicum: gap, Glyceraldehyde-3-phosphate dehydrogenase (P19315)
- Methanobrevibacter smithii (strain ATCC 35061 / DSM 861 / OCM 144 / PS): gap, Glyceraldehyde-3-phosphate dehydrogenase (A5ULT9; by sequence model)
- Methanocaldococcus jannaschii (strain ATCC 43067 / DSM 2661 / JAL-1 / JCM 10045 / NBRC 100440) (Methanococcus jannaschii): gap, Glyceraldehyde-3-phosphate dehydrogenase (Q58546)
- Methanococcoides burtonii (strain DSM 6242 / NBRC 107633 / OCM 468 / ACE-M): gap, Glyceraldehyde-3-phosphate dehydrogenase (Q12XM4; by sequence model)
- Methanococcus aeolicus (strain ATCC BAA-1280 / DSM 17508 / OCM 812 / Nankai-3): gap, Glyceraldehyde-3-phosphate dehydrogenase (A6UUN9; by sequence model)
- Methanococcus maripaludis (strain C5 / ATCC BAA-1333): gap, Glyceraldehyde-3-phosphate dehydrogenase (A4FZL2; by sequence model)
- Methanococcus maripaludis (strain C6 / ATCC BAA-1332): gap, Glyceraldehyde-3-phosphate dehydrogenase (A9A6M9; by sequence model)
- Methanococcus maripaludis (strain C7 / ATCC BAA-1331): gap, Glyceraldehyde-3-phosphate dehydrogenase (A6VIW4; by sequence model)
- Methanococcus maripaludis (strain DSM 14266 / JCM 13030 / NBRC 101832 / S2 / LL): gap, Glyceraldehyde-3-phosphate dehydrogenase (Q6M0E6; by sequence model)
- Methanococcus vannielii (strain ATCC 35089 / DSM 1224 / JCM 13029 / OCM 148 / SB): gap, Glyceraldehyde-3-phosphate dehydrogenase (A6URW1; by sequence model)
- Methanoculleus marisnigri (strain ATCC 35101 / DSM 1498 / JR1): gap, Glyceraldehyde-3-phosphate dehydrogenase (A3CYG8; by sequence model)
- Methanopyrus kandleri (strain AV19 / DSM 6324 / JCM 9639 / NBRC 100938): gap, Glyceraldehyde-3-phosphate dehydrogenase (P58839; by sequence model)
- Methanoregula boonei (strain DSM 21154 / JCM 14090 / 6A8): gap, Glyceraldehyde-3-phosphate dehydrogenase (A7IB57; by sequence model)
- Methanosarcina acetivorans (strain ATCC 35395 / DSM 2834 / JCM 12185 / C2A): gapA, Glyceraldehyde-3-phosphate dehydrogenase 1 (P58837); gapB, Glyceraldehyde-3-phosphate dehydrogenase 2 (P58838)
- Methanosarcina barkeri (strain Fusaro / DSM 804): gap2, Glyceraldehyde-3-phosphate dehydrogenase 2 (Q465K9; by sequence model); gap1, Glyceraldehyde-3-phosphate dehydrogenase 1 (Q46AH5; by sequence model)
- Methanosarcina mazei (strain ATCC BAA-159 / DSM 3647 / Goe1 / Go1 / JCM 11833 / OCM 88) (Methanosarcina frisia): gap, Glyceraldehyde-3-phosphate dehydrogenase (Q8PTD3; by sequence model)
- Methanosphaera stadtmanae (strain ATCC 43021 / DSM 3091 / JCM 11832 / MCB-3): gap, Glyceraldehyde-3-phosphate dehydrogenase (Q2NEN0; by sequence model)
- Methanospirillum hungatei JF-1 (strain ATCC 27890 / DSM 864 / NBRC 100397 / JF-1): gap, Glyceraldehyde-3-phosphate dehydrogenase (Q2FNA2; by sequence model)
- Methanothermobacter thermautotrophicus (strain ATCC 29096 / DSM 1053 / JCM 10044 / NBRC 100330 / Delta H) (Methanobacterium thermoautotrophicum): gap, Glyceraldehyde-3-phosphate dehydrogenase (O27090)
- Methanothermus fervidus: gap, Glyceraldehyde-3-phosphate dehydrogenase (P10618)
- Monascus purpureus (Red mold) (Monascus anka): GPD1, Glyceraldehyde-3-phosphate dehydrogenase (P53430; by sequence model)
- Mucor circinelloides f. lusitanicus (Mucor racemosus var. lusitanicus): GPD3, Glyceraldehyde-3-phosphate dehydrogenase 3 (Q96UF1; by sequence model); GPD2, Glyceraldehyde-3-phosphate dehydrogenase 2 (Q96UF2; by sequence model); GPD1, Glyceraldehyde-3-phosphate dehydrogenase 1 (Q9C136; by sequence model)
- Mustela putorius furo (European domestic ferret) (Mustela furo): GAPDH, Glyceraldehyde-3-phosphate dehydrogenase (A3FKF7; physiological direction left-to-right and right-to-left; by sequence model)
- Mycobacterium avium: gapA, Glyceraldehyde-3-phosphate dehydrogenase (P94915; by similarity)
- Mycobacterium bovis (strain ATCC BAA-935 / AF2122/97): gap, Glyceraldehyde-3-phosphate dehydrogenase (P64179; by similarity)
- Mycobacterium bovis (strain BCG / Pasteur 1173P2): gap, Glyceraldehyde-3-phosphate dehydrogenase (A0A0H3MAB5; by sequence model)
- Mycobacterium leprae (strain TN): gapA, Glyceraldehyde-3-phosphate dehydrogenase (P46713; by similarity)
- Mycobacterium tuberculosis (strain CDC 1551 / Oshkosh): gap, Glyceraldehyde-3-phosphate dehydrogenase (P9WN82; by similarity)
- Mycolicibacterium smegmatis (strain ATCC 700084 / mc(2)155) (Mycobacterium smegmatis): gapA, Glyceraldehyde-3-phosphate dehydrogenase (A0QWW2; by similarity)
- Mycoplasmoides genitalium (strain ATCC 33530 / DSM 19775 / NCTC 10195 / G37) (Mycoplasma genitalium): gapA, Glyceraldehyde-3-phosphate dehydrogenase (P47543; by similarity)
- Mycoplasmoides pneumoniae (strain ATCC 29342 / M129 / Subtype 1) (Mycoplasma pneumoniae): gapA, Glyceraldehyde-3-phosphate dehydrogenase (P75358; by similarity)
- Mycosarcoma maydis (Corn smut fungus) (Ustilago maydis): GAPD, Glyceraldehyde-3-phosphate dehydrogenase (P09317; by sequence model)
- Naegleria fowleri (Brain eating amoeba): Glyceraldehyde-3-phosphate dehydrogenase (P83601; by sequence model)
- Natronomonas pharaonis (strain ATCC 35678 / DSM 2160 / CIP 103997 / JCM 8858 / NBRC 14720 / NCIMB 2260 / Gabara) (Halobacterium pharaonis): gap, Glyceraldehyde-3-phosphate dehydrogenase (Q3IUT3; by sequence model)
- Neurospora crassa (strain ATCC 24698 / 74-OR23-1A / CBS 708.71 / DSM 1257 / FGSC 987): gpd-1, Glyceraldehyde-3-phosphate dehydrogenase (P54118; by sequence model)
- Nicotiana tabacum (Common tobacco): GAPC, Glyceraldehyde-3-phosphate dehydrogenase, cytosolic (P09094; by sequence model)
- Nostoc sp. (strain PCC 7120 / SAG 25.82 / UTEX 2576): gap2, Glyceraldehyde-3-phosphate dehydrogenase 2 (P58554; by similarity); gap3, Glyceraldehyde-3-phosphate dehydrogenase 3 (P58559; by similarity); gap1, Glyceraldehyde-3-phosphate dehydrogenase 1 (P80506; by similarity)
- Ogataea parapolymorpha (strain ATCC 26012 / BCRC 20466 / JCM 22074 / NRRL Y-7560 / DL-1) (Yeast) (Hansenula polymorpha): GPD, Glyceraldehyde-3-phosphate dehydrogenase (O59841; by sequence model)
- Omphalotus olearius (Jack o'lantern): GPD, Glyceraldehyde-3-phosphate dehydrogenase (Q8TFJ2; by sequence model)
- Onchocerca volvulus: Glyceraldehyde-3-phosphate dehydrogenase (O01360; by sequence model)
- Oncorhynchus mykiss (Rainbow trout) (Salmo gairdneri): gapdh, Glyceraldehyde-3-phosphate dehydrogenase (O42259; physiological direction left-to-right and right-to-left; by sequence model)
- Oryctolagus cuniculus (Rabbit): GAPDH, Glyceraldehyde-3-phosphate dehydrogenase (P46406; physiological direction left-to-right and right-to-left; curator inference; PMID:17934141)
- Oryza sativa subsp. indica (Rice): GAPC, Glyceraldehyde-3-phosphate dehydrogenase, cytosolic (A2YQT7; by sequence model)
- Oryza sativa subsp. japonica (Rice): GAPC1, Glyceraldehyde-3-phosphate dehydrogenase 1, cytosolic (Q0J8A4; by sequence model); GAPC3, Glyceraldehyde-3-phosphate dehydrogenase 3, cytosolic (Q6K5G8; by sequence model); GAPC2, Glyceraldehyde-3-phosphate dehydrogenase 2, cytosolic (Q7FAH2; by sequence model)
- Ovis aries (Sheep): GAPDH, Glyceraldehyde-3-phosphate dehydrogenase (Q28554; physiological direction left-to-right and right-to-left; by sequence model)
- Panulirus versicolor (Painted spiny lobster) (Palinurus versicolor): Glyceraldehyde-3-phosphate dehydrogenase (P56649; by sequence model)
- Paracoccidioides lutzii (strain ATCC MYA-826 / Pb01) (Paracoccidioides brasiliensis): GPD, Glyceraldehyde-3-phosphate dehydrogenase (Q8X1X3; by sequence model)
- Parastagonospora nodorum (strain SN15 / ATCC MYA-4574 / FGSC 10173) (Glume blotch fungus) (Phaeosphaeria nodorum): GPD1, Glyceraldehyde-3-phosphate dehydrogenase (Q9P8C0; by sequence model)
- Pelodiscus sinensis (Chinese softshell turtle) (Trionyx sinensis): GAPDH, Glyceraldehyde-3-phosphate dehydrogenase (Q5R2J2; physiological direction left-to-right and right-to-left; by sequence model)
- Petroselinum crispum (Parsley) (Petroselinum hortense): GAPC, Glyceraldehyde-3-phosphate dehydrogenase, cytosolic (P26519; by sequence model)
- Petunia hybrida (Petunia): GAPC, Glyceraldehyde-3-phosphate dehydrogenase, cytosolic (P26520; by sequence model)
- Phaffia rhodozyma (Yeast) (Xanthophyllomyces dendrorhous): GPD, Glyceraldehyde-3-phosphate dehydrogenase (O13507; by sequence model)
- Phanerodontia chrysosporium (White-rot fungus) (Sporotrichum pruinosum): GPD, Glyceraldehyde-3-phosphate dehydrogenase (Q01982; by sequence model)
- Physcomitrium patens (Spreading-leaved earth moss) (Physcomitrella patens): GAPC, Glyceraldehyde-3-phosphate dehydrogenase, cytosolic (P34923; by sequence model)
- Phytophthora infestans (Potato late blight agent) (Botrytis infestans): GPDA, Glyceraldehyde-3-phosphate dehydrogenase (P26988; by sequence model)
- Picrophilus torridus (strain ATCC 700027 / DSM 9790 / JCM 10055 / NBRC 100828 / KAW 2/3): gap, Glyceraldehyde-3-phosphate dehydrogenase (Q6L125; by sequence model)
- Pinus sylvestris (Scotch pine): GAPC, Glyceraldehyde-3-phosphate dehydrogenase, cytosolic (P34924; by sequence model)
- Pisum sativum (Garden pea) (Lathyrus oleraceus): GAPC1, Glyceraldehyde-3-phosphate dehydrogenase, cytosolic (P34922; by sequence model)
- Podospora anserina (Pleurage anserina): GPD, Glyceraldehyde-3-phosphate dehydrogenase (P32637; by sequence model)
- Pongo abelii (Sumatran orangutan) (Pongo pygmaeus abelii): GAPDH, Glyceraldehyde-3-phosphate dehydrogenase (Q5RAB4; physiological direction left-to-right and right-to-left; by sequence model)
- Priestia megaterium (strain DSM 319 / IMG 1521) (Bacillus megaterium): gap, Glyceraldehyde-3-phosphate dehydrogenase (P23722; by similarity)
- Pseudescherichia vulneris (Escherichia vulneris): gap, Glyceraldehyde-3-phosphate dehydrogenase (P24751; by similarity)
- Pseudomonas aeruginosa (strain ATCC 15692 / DSM 22644 / CIP 104116 / JCM 14847 / LMG 12228 / 1C / PRS 101 / PAO1): gap, Glyceraldehyde-3-phosphate dehydrogenase (P27726; by similarity)
- Pseudotsuga menziesii (Douglas-fir) (Abies menziesii): Glyceraldehyde-3-phosphate dehydrogenase, cytosolic (P85954; curator inference)
- Pyrobaculum aerophilum (strain ATCC 51768 / DSM 7523 / JCM 9630 / CIP 104966 / NBRC 100827 / IM2): gap, Glyceraldehyde-3-phosphate dehydrogenase (Q8ZWK7; by sequence model)
- Pyrobaculum arsenaticum (strain DSM 13514 / JCM 11321 / PZ6): gap, Glyceraldehyde-3-phosphate dehydrogenase (A4WIW2; by sequence model)
- Pyrobaculum calidifontis (strain DSM 21063 / JCM 11548 / VA1): gap, Glyceraldehyde-3-phosphate dehydrogenase (A3MTU1; by sequence model)
- Pyrobaculum islandicum (strain DSM 4184 / JCM 9189 / GEO3): gap, Glyceraldehyde-3-phosphate dehydrogenase (A1RV79; by sequence model)
- Pyrobaculum neutrophilum (strain DSM 2338 / JCM 9278 / NBRC 100436 / V24Sta) (Thermoproteus neutrophilus): gap, Glyceraldehyde-3-phosphate dehydrogenase (B1YD06; by sequence model)
- Pyrococcus abyssi (strain GE5 / Orsay): gap, Glyceraldehyde-3-phosphate dehydrogenase (Q9V1P1)
- Pyrococcus furiosus (strain ATCC 43587 / DSM 3638 / JCM 8422 / Vc1): gap, Glyceraldehyde-3-phosphate dehydrogenase (P61879; by similarity)
- Pyrococcus horikoshii (strain ATCC 700860 / DSM 12428 / JCM 9974 / NBRC 100139 / OT-3): gap, Glyceraldehyde-3-phosphate dehydrogenase (O59494)
- Ralstonia nicotianae (strain ATCC BAA-1114 / GMI1000) (Ralstonia solanacearum): gapA, Glyceraldehyde-3-phosphate dehydrogenase (P52694; by similarity)
- Ranunculus acris (Meadow buttercup): GAPC, Glyceraldehyde-3-phosphate dehydrogenase, cytosolic (P26521; by sequence model)
- Rattus norvegicus (Rat): Gapdh, Glyceraldehyde-3-phosphate dehydrogenase (P04797; physiological direction left-to-right and right-to-left; curator inference; PMID:17934141); Gapdhs, Glyceraldehyde-3-phosphate dehydrogenase, testis-specific (Q9ESV6; physiological direction left-to-right and right-to-left; by sequence model)
- Rhizomucor miehei: GPD, Glyceraldehyde-3-phosphate dehydrogenase (Q8NK47; by sequence model)
- Saccharolobus islandicus (strain L.S.2.15 / Lassen #1) (Sulfolobus islandicus): gap, Glyceraldehyde-3-phosphate dehydrogenase (C3MQN0; by sequence model)
- Saccharolobus islandicus (strain M.14.25 / Kamchatka #1) (Sulfolobus islandicus): gap, Glyceraldehyde-3-phosphate dehydrogenase (C3MWN0; by sequence model)
- Saccharolobus islandicus (strain M.16.27) (Sulfolobus islandicus): gap, Glyceraldehyde-3-phosphate dehydrogenase (C3N6F0; by sequence model)
- Saccharolobus islandicus (strain M.16.4 / Kamchatka #3) (Sulfolobus islandicus): gap, Glyceraldehyde-3-phosphate dehydrogenase (C4KHW5; by sequence model)
- Saccharolobus islandicus (strain Y.G.57.14 / Yellowstone #1) (Sulfolobus islandicus): gap, Glyceraldehyde-3-phosphate dehydrogenase (C3NEV8; by sequence model)
- Saccharolobus islandicus (strain Y.N.15.51 / Yellowstone #2) (Sulfolobus islandicus): gap, Glyceraldehyde-3-phosphate dehydrogenase (C3NGT6; by sequence model)
- Saccharolobus solfataricus (strain ATCC 35092 / DSM 1617 / JCM 11322 / P2) (Sulfolobus solfataricus): gap, Glyceraldehyde-3-phosphate dehydrogenase (P39460)
- Salmonella typhi: gapA, Glyceraldehyde-3-phosphate dehydrogenase (P0A1P1; by similarity)
- Salmonella typhimurium (strain LT2 / SGSC1412 / ATCC 700720): gapA, Glyceraldehyde-3-phosphate dehydrogenase (P0A1P0; by similarity)
- Scenedesmus vacuolatus (Green alga) (Coelastrella vacuolata): GapC, Glyceraldehyde-3-phosphate dehydrogenase, cytosolic (Q8VXQ8; by sequence model)
- Schistosoma mansoni (Blood fluke): Glyceraldehyde-3-phosphate dehydrogenase (P20287; by sequence model)
- Schizophyllum commune (Split gill fungus): GPD, Glyceraldehyde-3-phosphate dehydrogenase (P32638; by sequence model)
- Schizosaccharomyces pombe (strain 972 / ATCC 24843) (Fission yeast): gpd3, Glyceraldehyde-3-phosphate dehydrogenase 2 (O43026; by sequence model); tdh1, Glyceraldehyde-3-phosphate dehydrogenase 1 (P78958; by sequence model)
- Sclerotinia sclerotiorum (White mold) (Whetzelinia sclerotiorum): GPD, Glyceraldehyde-3-phosphate dehydrogenase (Q96US8; by sequence model)
- Serratia marcescens: gap, Glyceraldehyde-3-phosphate dehydrogenase (P24166; by similarity)
- Serratia odorifera: gap, Glyceraldehyde-3-phosphate dehydrogenase (P24753; by similarity)
- Shigella flexneri: gapA, Glyceraldehyde-3-phosphate dehydrogenase (P0A9B5; by similarity)
- Shimwellia blattae (Escherichia blattae): gap, Glyceraldehyde-3-phosphate dehydrogenase (P0DJO7; by similarity)
- Shimwellia blattae (strain ATCC 29907 / DSM 4481 / JCM 1650 / NBRC 105725 / CDC 9005-74) (Escherichia blattae): gapA, Glyceraldehyde-3-phosphate dehydrogenase (I2BA89; by similarity)
- Sinapis alba (White mustard) (Brassica hirta): GAPC, Glyceraldehyde-3-phosphate dehydrogenase, cytosolic (P04796; by sequence model)
- Sordaria macrospora (strain ATCC MYA-333 / DSM 997 / K(L3346) / K-hell): GPD, Glyceraldehyde-3-phosphate dehydrogenase (Q8WZN0; by sequence model)
- Spermophilus citellus (European ground squirrel) (Citellus citellus): GAPDH, Glyceraldehyde-3-phosphate dehydrogenase (Q4KYY3; physiological direction left-to-right and right-to-left; by sequence model)
- Staphylococcus aureus: gapA, Glyceraldehyde-3-phosphate dehydrogenase (P0A038; by similarity)
- Staphylococcus aureus (strain COL): gapA2, Glyceraldehyde-3-phosphate dehydrogenase 2 (Q5HF86; by similarity); gapA1, Glyceraldehyde-3-phosphate dehydrogenase 1 (Q5HHP5; by similarity)
- Staphylococcus aureus (strain MSSA476): gapA2, Glyceraldehyde-3-phosphate dehydrogenase 2 (Q6G8N9; by similarity); gapA1, Glyceraldehyde-3-phosphate dehydrogenase 1 (Q6GB58; by similarity)
- Staphylococcus aureus (strain MW2): gapA1, Glyceraldehyde-3-phosphate dehydrogenase 1 (P0A037; by similarity); gapA2, Glyceraldehyde-3-phosphate dehydrogenase 2 (P64181; by similarity)
- Staphylococcus aureus (strain Mu50 / ATCC 700699): gapA1, Glyceraldehyde-3-phosphate dehydrogenase 1 (P0A036; by similarity); gapA2, Glyceraldehyde-3-phosphate dehydrogenase 2 (P64180; by similarity)
- Staphylococcus aureus (strain N315): gapA2, Glyceraldehyde-3-phosphate dehydrogenase 2 (P99067; by similarity); gapA1, Glyceraldehyde-3-phosphate dehydrogenase 1 (P99136; by similarity)
- Staphylococcus epidermidis (strain ATCC 12228 / FDA PCI 1200): gapA2, Glyceraldehyde-3-phosphate dehydrogenase 2 (Q8CNY0; by similarity); gapA1, Glyceraldehyde-3-phosphate dehydrogenase 1 (Q8CPY5; by similarity)
- Staphylococcus epidermidis (strain ATCC 35984 / DSM 28319 / BCRC 17069 / CCUG 31568 / BM 3577 / RP62A): gapA2, Glyceraldehyde-3-phosphate dehydrogenase 2 (Q5HNL7; by similarity); gapA1, Glyceraldehyde-3-phosphate dehydrogenase 1 (Q5HQV4; by similarity)
- Streptococcus dysgalactiae subsp. equisimilis (Streptococcus equisimilis): gap, Glyceraldehyde-3-phosphate dehydrogenase (Q59906; by similarity)
- Streptococcus pyogenes: gap, Glyceraldehyde-3-phosphate dehydrogenase (P0C0G6; by similarity)
- Streptococcus pyogenes serotype M1: gap, Glyceraldehyde-3-phosphate dehydrogenase (P0C0G7; by similarity)
- Streptococcus pyogenes serotype M18 (strain MGAS8232): gap, Glyceraldehyde-3-phosphate dehydrogenase (P68777; by similarity)
- Streptococcus pyogenes serotype M3 (strain ATCC BAA-595 / MGAS315): gap, Glyceraldehyde-3-phosphate dehydrogenase (P0DB18; by similarity)
- Streptococcus pyogenes serotype M3 (strain SSI-1): gap, Glyceraldehyde-3-phosphate dehydrogenase (P0DB19; by similarity)
- Streptococcus pyogenes serotype M6 (strain ATCC BAA-946 / MGAS10394): gap, Glyceraldehyde-3-phosphate dehydrogenase (Q5XDW3; by similarity)
- Streptomyces coelicolor (strain ATCC BAA-471 / A3(2) / M145): gap, Glyceraldehyde-3-phosphate dehydrogenase (Q9Z518; by similarity)
- Sulfolobus acidocaldarius (strain ATCC 33909 / DSM 639 / JCM 8929 / NBRC 15157 / NCIMB 11770): gap, Glyceraldehyde-3-phosphate dehydrogenase (Q4J940; by sequence model)
- Sulfurisphaera tokodaii (strain DSM 16993 / JCM 10545 / NBRC 100140 / 7) (Sulfolobus tokodaii): gap, Glyceraldehyde-3-phosphate dehydrogenase (Q971K2; by sequence model)
- Sus scrofa (Pig): GAPDH, Glyceraldehyde-3-phosphate dehydrogenase (P00355; physiological direction left-to-right and right-to-left; by sequence model)
- Taxus baccata (English yew): Glyceraldehyde-3-phosphate dehydrogenase, cytosolic (Q41595; by sequence model)
- Thermococcus kodakarensis (strain ATCC BAA-918 / JCM 12380 / KOD1) (Pyrococcus kodakaraensis (strain KOD1)): gap, Glyceraldehyde-3-phosphate dehydrogenase (Q5JHB5; by sequence model)
- Thermococcus onnurineus (strain NA1): gap, Glyceraldehyde-3-phosphate dehydrogenase (B6YUU0; by sequence model)
- Thermococcus sibiricus (strain DSM 12597 / MM 739): gap, Glyceraldehyde-3-phosphate dehydrogenase (C6A312; by sequence model)
- Thermoplasma acidophilum (strain ATCC 25905 / DSM 1728 / JCM 9062 / NBRC 15155 / AMRC-C165): gap, Glyceraldehyde-3-phosphate dehydrogenase (Q9HJ69; by sequence model)
- Thermoplasma volcanium (strain ATCC 51530 / DSM 4299 / JCM 9571 / NBRC 15438 / GSS1): gap, Glyceraldehyde-3-phosphate dehydrogenase (Q97BJ8; by sequence model)
- Thermus aquaticus: gap, Glyceraldehyde-3-phosphate dehydrogenase (P00361; by similarity)
- Treponema pallidum (strain DSM 117211 / Nichols): gap, Glyceraldehyde-3-phosphate dehydrogenase (O83816; by similarity)
- Trichoderma atroviride (Hypocrea atroviridis): gpd1, Glyceraldehyde-3-phosphate dehydrogenase (P87197; by sequence model)
- Trichoderma koningii (Hypocrea koningii): gpd1, Glyceraldehyde-3-phosphate dehydrogenase 1 (P17729; by sequence model); gpd2, Glyceraldehyde-3-phosphate dehydrogenase 2 (P17730; by sequence model)
- Trichormus variabilis (strain ATCC 29413 / PCC 7937) (Anabaena variabilis): gap1, Glyceraldehyde-3-phosphate dehydrogenase 1 (P34916; by similarity); gap2, Glyceraldehyde-3-phosphate dehydrogenase 2 (P34917; by similarity); gap3, Glyceraldehyde-3-phosphate dehydrogenase 3 (P34918; by similarity)
- Trypanosoma brucei brucei: Glyceraldehyde-3-phosphate dehydrogenase, cytosolic (P10097; by sequence model); Glyceraldehyde-3-phosphate dehydrogenase, glycosomal (P22512; by sequence model)
- Trypanosoma cruzi: Glyceraldehyde-3-phosphate dehydrogenase, glycosomal (P22513; by sequence model)
- Wickerhamomyces ciferrii (Yeast) (Pichia ciferrii): GPD, Glyceraldehyde-3-phosphate dehydrogenase (Q9UVC0; by sequence model)
- Xanthobacter flavus: gap, Glyceraldehyde-3-phosphate dehydrogenase (P51009; by similarity)
- Xenopus laevis (African clawed frog): gapdh, Glyceraldehyde-3-phosphate dehydrogenase (P51469; physiological direction left-to-right and right-to-left; by sequence model)
- Yarrowia lipolytica (strain CLIB 122 / E 150) (Yeast) (Candida lipolytica): GPD, Glyceraldehyde-3-phosphate dehydrogenase (Q6CCU7; by sequence model)
- Zea mays (Maize): GAPC1, Glyceraldehyde-3-phosphate dehydrogenase 1, cytosolic (P08735; by sequence model); GAPC2, Glyceraldehyde-3-phosphate dehydrogenase 2, cytosolic (Q09054; by sequence model); GAPC3, Glyceraldehyde-3-phosphate dehydrogenase 3, cytosolic (Q43247; by sequence model)
- Zygosaccharomyces rouxii (Yeast) (Saccharomyces rouxii): Glyceraldehyde-3-phosphate dehydrogenase (P08439; by sequence model)
- Zymomonas mobilis subsp. mobilis (strain ATCC 31821 / ZM4 / CP4): gap, Glyceraldehyde-3-phosphate dehydrogenase (P09316; by similarity)

Literature: PMID:9226260, PMID:10799476
